Key metabolic pathways identified to be modulated by elevated CO2 (ECO2)
Multi-omics dissection of CO2-induced metabolic reprogramming in broccoli: key regulators of growth and nutritional quality. Songmei Shi, et al. BMC Plant Biol. 2026;26(NA). PMC12797805, F9

Key metabolic pathways identified to be modulated by elevated CO2 (ECO2). A Glycolysis and the pentose phosphate pathway (PPP). B Glucosinolate biosynthesis pathway. C Ascorbate biosynthesis pathway. D Flavonoid biosynthesis pathway. E Carotenoid biosynthesis pathway. F Nitrogen metabolism
